Pathway figure: Metabolic Reprogramming in Colon Cancer
Paper: Comprehensive evaluation of coding region point mutations in microsatellite‐unstable colorectal cancer. Johanna Kondelin, et al. EMBO Mol Med. 2018 Sep;10(9):e8552. PMC6402450, EV2
Automatic matches of the figure's words to Homo sapiens gene names (unchecked): PGD, PHGDH, TALDO1P1, RBM14, KANK2, CACYBP, TP53INP1, TSACC, RBM14-RBM4, ALOX5AP, ALDOB, PAICS, IMPA1, BRAP, PPAT, COASY, PAEP, PREP, PTPN22, FASN, PRM2, LDHA, ACLY, CTSE, PYCR1, DLST, RPA1, RPA2, RPA3, RASA1, RGS6, TIGAR, ALDOA, ALDOC, PKIA, PKIB, PKIG, OA3

Caption: The analysis of the SMARCB1 wild type and the R377C mutant led to the identification of 52 altered HCIPs. Of these, five proteins (shown in red fill) associated with the “Metabolic Reprogramming in Colon Cancer” pathway.
